Adipor1 (MGI:MGI:1919924)
GO-CAM causal activity model. Organism: Mus musculus.

Annotated activities:
- Adipor1 has adiponectin binding; input Adipoq [physical interaction: PMID 12802337]
- Adipor1 has identical protein binding [direct assay: PMID 12802337]
- Adipor1 acts causally upstream of or within adiponectin-activated signaling pathway [direct assay: PMID 12802337]
- Adipor1 has protein binding; input Adipor2 [physical interaction: PMID 12802337]
- Adipor1 has signaling receptor activity [direct assay: PMID 12802337]
Other statements:
- Adipor1 (located in plasma membrane) [direct assay: PMID 12802337]